LINC02505 (Homo sapiens): relations recorded in Comparative Toxicogenomics Database

LINC02505 is affected by aflatoxin B1 [PMID 30157460].